indole-3-acetohydroximoyl-glutathione (cpd23387) in ModelSEED biochemistry

formula C20H24N5O7S, charge -1, mass 479.0; SMILES [NH3+][C@@H](CCC(=O)N[C@@H](CS/C(Cc1c[nH]c2ccccc12)=N\O)C(=O)NCC(=O)[O-])C(=O)[O-]; InChIKey RAKAOQJZHXOSHL-FXOIQJHLSA-M

Synonyms: (Z)-1-(glutathion-S-yl)-N-hydroxy-2-(1H-indol-3-yl)ethan-1-imine; (E)-1-(glutathion-S-yl)-N-hydroxy-2-(1H-indol-3-yl)ethan-1-imine

MetaCyc CPD-12387

Formed in:
- GSH + indole-3-acetonitrile oxide => H2O + indole-3-acetohydroximoyl-glutathione (rxn21810)
- O2 + GSH + 3-Indoleacetaldoxime + Reduced flavin <=> 2 H2O + H+ + Flavin + indole-3-acetohydroximoyl-glutathione (rxn43049, EC 1.14.14.45)
Consumed in:
- H2O + indole-3-acetohydroximoyl-glutathione <=> L-Glutamate + indole-3-acetohydroximoyl-cysteinylglycine (rxn21818)